SynGO synapse annotation of Kctd12b
GO-CAM causal activity model. Organism: Mus musculus.
Rationale: - K+-channel tetramerization domain-containing proteins (KCTDs) are auxiliary GABAB receptor (GBR) subunits. - Experiments were performed at the synaptic connection from medial habenula (MHb) to interpeduncular nucleus (IPN). - pre-embedding immunogold labeling, imaged with TEM. "In MHb terminals in the rostral IPN, Cav2.3 and KCTD12b showed similar localization patterns, with peak particle densities in the active zone and a gradual decrease in density with increased distance from the active zone (Figure 3A,E)." - Figure 2C: immunolabeling of WT and KCTD12b KO mice shows antibody specificity. Experimental description: Wild-type C57BL/6J mice(Jax, Bar Harbor, ME; #000664) purchased from Jackson Laboratory. Potassium channel tetramerisation domain-containing 12b Antibody: anti-KCTD12b (polyclonal, raised against a synthetic peptide comprised of the N-terminal amino acids 1-16 of KCTD12b) (1 ug/ul, 1 O/N, Bettler lab, Univ. Basel)

Annotated activities:
1. activity of Kctd12b [electron microscopy, immunodetection assay: PMID 33913808]
   occurs in: presynaptic membrane [PMID 33913808]

Gene products: Kctd12b